A biosynthetic gene cluster
Organism: Streptomyces sp. JP95 (NCBI taxon 195040)
Biosynthetic class: PKS, Type II
Locus: AF509565.1. Evidence linking the locus to the compound: Knock-out studies; Heterologous expression
Annotation: completeness complete, quality questionable.

Genes, in cluster order
- grhR1 (AAM33679.1): putative transcriptional activator. role: regulation
- grhR2 (AAM33680.1): putative transcriptional activator. role: regulation
- grhD (AAM33656.1): putative thioesterase GrhD. predicted role: biosynthetic, additional; domain order Thioesterase
- grhC (AAM33655.1): putative acyl carrier protein. role: scaffold biosynthesis; domain order ACP
- grhE (AAM33657.1): putative cyclase. role: scaffold biosynthesis; domain order Polyketide_cyc2 - Polyketide_cyc2
- grhF (AAM33658.1): putative phosphopantetheinyl transferase. role: scaffold biosynthesis; domain order ACPS
- grhG (AAM33659.1): putative transcarboxylase component of acyl-CoA carboxylase. role: precursor biosynthesis
- grhH (AAM33660.1): GrhH
- grhI (AAM33661.1): GrhI
- grhO1 (AAM33667.1): putative FAD-binding oxidoreductase. role: tailoring
- grhO2 (AAM33669.1): putative 3-oxoacyl-ACP reductase GrhO2. predicted role: biosynthetic, additional; domain order PKS_KR
- grhO3 (AAM33670.1): putative cytochrome P450 GrhO3. predicted role: biosynthetic, additional; domains p450
- grhO4 (AAM33671.1): putative ferredoxin. predicted role: other
- grhJ (AAM33662.1): GrhJ
- grhO5 (AAM33672.1): putative FAD-dependent monooxygenase GrhO5. predicted role: biosynthetic, additional
- grhR3 (AAM33681.1): putative transcriptional repressor. role: regulation
- grhO6 (AAM33673.1): putative FAD-dependent monooxygenase GrhO6. predicted role: biosynthetic, additional
- grhO7 (AAM33674.1): putative NADPH:quinone oxidoreductase GrhO7. predicted role: biosynthetic, additional; domain order PKS_ER
- grhK (AAM33663.1): putative efflux protein. role: transport
- grhL (AAM33664.1): putative methyltransferase. role: tailoring
- grhO8 (AAM33675.1): putative FAD-dependent monooxygenase GrhO8. predicted role: biosynthetic, additional
- grhO9 (AAM33676.1): putative FAD-dependent oxidoreductase GrhO9. predicted role: biosynthetic, additional
- grhM (AAM33665.1): GrhM
- grhN (AAM33666.1): GrhN
- grhP (AAM33677.1): putative class II glutamine amidotransferase GrhP. predicted role: biosynthetic, additional; domains Asn_synthase, GATase_7
- grhRQ (AAM33678.1): putative cyclase. role: scaffold biosynthesis
- grhS (AAM33682.1): Unknown
- grhA (AAM33653.1): putative ketosynthase alpha. role: scaffold biosynthesis; domain order PKS_KS(Iterative-KS)
- grhB (AAM33654.1): putative ketosynthase beta. role: scaffold biosynthesis; domain order PKS_KS(Iterative-KS)
- grhT (AAM33685.1): putative bifunctional cyclase/3-oxoacyl-ACP reductase. role: scaffold biosynthesis; domain order Polyketide_cyc2 - PKS_KR
- grhO10 (AAM33668.1): putative 3-oxoacyl-ACP reductase. role: scaffold biosynthesis; domain order PKS_KR
- grhU (AAM33683.1): Unknown
- grhV (AAM33684.1): Unknown

References: PMID 12323376, PMID 19175308, PMID 17625850

This cluster makes griseorhodin A (MIBiG BGC0000230).

Compounds
- griseorhodin A: C25H16O10, 476.0743 Da; SMILES CC1=CC2=CC3=C(C(=C2C(=O)O1)O)OC4(C5C3O5)C(C6=C(O4)C=C7C(=C6)C(=O)C=C(C7=O)OC)O; structure evidence: NMR; Mass spectrometry; Total synthesis; database ids pubchem:5458191